(R)-3-hydroxybutanal (cpd48255) in ModelSEED biochemistry

formula C4H8O2, charge 0, mass 88.106; SMILES C[C@@H](O)CC=O; InChIKey HSJKGGMUJITCBW-SCSAIBSYSA-N

Synonyms: (3R)-3-hydroxybutanal

MetaCyc CPD-23750

Formed in:
- NAD + (R)-butane-1,3-diol <=> NADH + H+ + (R)-3-hydroxybutanal (rxn59655)
Consumed in:
- H2O + NAD + (R)-3-hydroxybutanal => NADH + 2 H+ + (R)-3-Hydroxybutanoate (rxn60421)